DDAH1: pathway-derived functional interactions
Reactome functional interaction network. Organism: Homo sapiens.

- DDAH1 is acted on by [expression control] JUN.